mandelonitrile
Homo sapiens, Comparative Toxicogenomics Database, MeSH C045516

Effects on cell and tissue processes:
- [sodium arsenite affects benzene metabolic process] which results in increased abundance of mandelonitrile, in Hep G2 Cells (PMID 38734222)
